Subunit: RABGGTB
Organism: Homo sapiens

Complexes listed under this subunit:
RABGGTB, PTAR1 [PDB, hu.MAP2; PDB:6j6x]
Geranylgeranyltransferase II (GGTase II): RABGGTB, RABGGTA [Compleat, ComplexPortal, hu.MAP; PMID 12702202, 8756702, 14755292]